Regulated entity: biliverdin(2-)
Type: small molecule
Organism: Homo sapiens
Identifier: CHEBI:57991

Curated causal relations that act on it:
BLVRA (Biliverdin reductase A) up-regulates the quantity of biliverdin(2-) (small molecule) by chemical modification.
  Evidence (PMID 7929092; Homo sapiens, liver): This report describes for the first time the identification of four forms of biliverdin reductase including two biliverdin-IX beta reductases and two biliverdin-IX alpha reductases, designated isozymes I and II and isozymes III and IV, respectively, in human liver cytosolic fractions.

BLVRB (Flavin reductase (NADPH)) up-regulates the quantity of biliverdin(2-) (small molecule) by chemical modification.
  Evidence (PMID 7929092; Homo sapiens, liver): This report describes for the first time the identification of four forms of biliverdin reductase including two biliverdin-IX beta reductases and two biliverdin-IX alpha reductases, designated isozymes I and II and isozymes III and IV, respectively, in human liver cytosolic fractions.

bilirubin(2-) (small molecule) up-regulates the quantity of biliverdin(2-) (small molecule) as its precursor.
  Evidence (PMID 7929092; Homo sapiens, liver): This report describes for the first time the identification of four forms of biliverdin reductase including two biliverdin-IX beta reductases and two biliverdin-IX alpha reductases, designated isozymes I and II and isozymes III and IV, respectively, in human liver cytosolic fractions.